A biochemical reaction

Equation
[Protein]-L-threonine + [Protein]-L-cysteine <=> [Protein] with 3-methyllanthionine crosslink + H2O

Compounds
* H2O (C00001, H2O)
* [Protein]-L-cysteine (C02743, C4H6N2O2SR2)
* [Protein]-L-threonine (C19803, C5H8N2O3R2)
* [Protein] with 3-methyllanthionine crosslink (C22955)

The reaction described above: [protein]-(methyl)lanthionine hydrolase
KEGG reaction R13368

Enzymes
* lanthipeptide synthase (EC 3.13.2.4)

Comment
* two-step reaction (see R13369+R13370)
